Compound: Momilactone A
KEGG compound C18015

Properties:
Formula: C20H26O3
Exact mass: 314.1882
Mol weight: 314.42

Reactions:
3beta-Hydroxy-9beta-pimara-7,15-diene-19,6beta-olide + NAD+ <=> Momilactone A + NADH + H+ (R08916, EC 1.1.1.295)
3beta-Hydroxy-9beta-pimara-7,15-diene-19,6beta-olide + NADP+ <=> Momilactone A + NADPH + H+ (R08917, EC 1.1.1.295)

Pathways:
Diterpenoid biosynthesis (map00904)
Biosynthesis of secondary metabolites (map01110)

Classification:
Lipids > PR  Prenol lipids > PR01 Isoprenoids > PR0104 C20 isoprenoids (diterpenes) > PR010408 Pimarane diterpenoids

Cross-references:
CAS: 51415-07-7
PubChem: 96024235
ChEBI: 49191
LIPIDMAPS: LMPR0104080002
KNApSAcK: C00000259
NIKKAJI: J221.703A
